YvrH regulon
Bacillus subtilis 168, DBTBS 4.1

As the sequence data of the yvrGH genes was corrected, the former gene yvrH was divided into two genes, yvrHa and yvrHb. The latter functions as a response regulator of a two-component system, with yvrG acting as the Class IIIA sensor kinase.

Regulator gene: two-component sensor histidine kinase YvrG [cell wall processes and sublancin production and immunity (YvrG)]
Factor type: OmpR response regulator
Positions: relative to the transcription start

Activated targets (8):
Operon sigX-rsiX
  - sigX, RNA polymerase ECF(extracytoplasmic function)-type sigma factor sigma(X): SigX/SigA promoter, Serizawa M, et al. (2005): NB DB AR RG
  - rsiX, negative regulator of sigma(X) activity
- sunA, sublancin 168 lantibiotic antimicrobial precursor peptide; SPBeta prophage: Serizawa M, et al. (2005): NB DB AR
Operon sunT-bdbA-yolJ-bdbB
  - sunT, sublancin 168 lantibiotic transporter: Serizawa M, et al. (2005): NB DB AR
Operon wapA-yxxG
  - wapA, cell wall-associated tRNA nuclease precursor; intercellular growth inhibitor: SigA promoter, Serizawa M, et al. (2005): NB DB AR
- wprA, cell wall-associated protease: Serizawa M, et al. (2005): NB DB AR
Operon yvrI-yvrHa
  - yvrI: Serizawa M, et al. (2005): NB DB AR
  - yvrH, two-component sensor histidine kinase YvrG [cell wall processes and sublancin production and immunity (YvrG)]

Repressed targets (1):
Operon lytABC
  - lytA, membrane bound lipoprotein: SigD/SigA promoter, Serizawa M, et al. (2005): NB DB AR RG
